Possible Homo sapiens genes, matched automatically to the figure's text: 140821, DRP2, MFN1, PINK1
Possible Mus musculus genes, matched automatically to the figure's text: Drp2, Mfn1, Pink1

Caption: A new possibility of H2S in anti-aging via mitohormesis. Mitohormesis refers to as an adaptive response through which the induction of mild or moderate mitochondrial stress can promote the viability and health of a cell, tissue, or organism. Depending on the severity of the perceived stress, there are varying hormetic responses existing in the mitochondria called mitochondrial stress response to adapt to different stress levels. The mitochondrial unfolded protein response (UPRmt) is activated as the first line of defense for mitigating the stress, which induces a retrograde signaling pathway from the mitochondria to the nucleus, leading to the expression of proteases, chaperonins, and many stress response genes to degrade the unfolded or misfolded proteins and re-establish the mitochondrial protein homeostasis. In addition, mitochondria are highly dynamic organelles that undergo coordinated cycles of fission and fusion, referred to as mitochondrial dynamics, to maintain their size, shape, and distribution. When the stress level is increased, mitochondrial dynamics comes into action. When the mitochondrial stress level is overwhelmed, a selective type of autophagy targeting the damaged mitochondria for degradation, termed mitophagy, takes place. H2S can be an important regulator for these mitochondrial stress responses, both directly and indirectly, as this gas itself may be a pro-oxidant by stimulating the Fenton reaction or it may undergo the sulfide oxidation pathway in the mitochondria to generate highly reactive sulfur species (RSS), which can be further oxidized or can modify cysteine residues via persulfidation.
Paper: The Potential Implications of Hydrogen Sulfide in Aging and Age-Related Diseases through the Lens of Mitohormesis. Thi Thuy Tien Vo, et al. Antioxidants (Basel). 2022 Aug;11(8):1619. PMC9404924, F2
Pathway figure: Potential Implications of Hydrogen Sulfide in Aging and Age-Related Diseases through the Lens of Mitohormesis
